EC 2.1.1.188: 23S rRNA (guanine748-N1)-methyltransferase (BRENDA)
Reaction: S-adenosyl-L-methionine + guanine748 in 23S rRNA = S-adenosyl-L-homocysteine + N1-methylguanine748 in 23S rRNA
Class: Transferases > Transferring one-carbon groups > Methyltransferases
Synonyms: methyltransferase RlmAII, RlmA II, RlmA(II), RlmAII, rRNA large subunit methyltransferase II, TlrB, tylosin resistance methyltransferase RlmA(II), tylosin-resistance methyltransferase RlmA(II)

Protein in Streptococcus pneumoniae: comparative analysis of the RlmAI/RlmAII methyltransferase sequences. Gram-negative sequences align with RlmAI and the Gram-positives sequences with RlmAII [Liu 2002]; studied in [Lebars 2003, Douthwaite 2008, Lebars 2007, Takaya 2013, Shoji 2015]
Natural substrates and products in Streptococcus pneumoniae: S-adenosyl-L-methionine + guanine748 in 23S rRNA -> S-adenosyl-L-homocysteine + N1-methylguanine748 in 23S rRNA (Gram-positive 23S rRNAs are methylated at G748. 23S rRNA of Gram-negatives is methylated at G745. The position of an RNA methylation defines a sharp division between the Gram-negative and Gram-positive bacteria. Specificity of methylation is determined solely by the methyltransferase enzyme and is independent of the origin of the rRNA substrate) [Liu 2002]; S-adenosyl-L-methionine + guanine748 in 23S rRNA -> S-adenosyl-L-homocysteine + N1-methylguanine748 in 23S rRNA [Takaya 2013, Shoji 2015]
Substrates and products in Streptococcus pneumoniae: S-adenosyl-L-methionine + guanine748 in 23S rRNA -> S-adenosyl-L-homocysteine + N1-methylguanine748 in 23S rRNA (the enzyme methylates 23S rRNA at nucleotide G748, which is situated in a stem-loop (hairpin 35) at the macrolide binding site of the ribosome. Binding of RlmAII methyltransferase induces chemical shift changes in the RNA. The conformation of hairpin 35 that interacts with RlmAII is radically different from the structure this hairpin adopts within the 50S subunit) [Lebars 2003]; S-adenosyl-L-methionine + guanine748 in 23S rRNA -> S-adenosyl-L-homocysteine + N1-methylguanine748 in 23S rRNA (RlmAII makes multiple footprint contacts with nucleotides in stemloops 33, 34 and 35, and does not interact elsewhere in the rRNA. Binding of RlmAII to the rRNA is dependent on the cofactor S-adenosylmethionine (or S-adenosylhomocysteine). RlmAII interacts with the same rRNA region as the orthologous enzyme RlmAI that methylates at nucleotide G745) [Douthwaite 2008]; S-adenosyl-L-methionine + guanine748 in 23S rRNA -> S-adenosyl-L-homocysteine + N1-methylguanine748 in 23S rRNA (progressive truncation of the rRNA substrate indicates that multiple contacts occur between RlmAII and nucleotides in stemloops 33, 34 and 35. RlmAII appears to recognize its rRNA target through specific surface shape complementarity at the junction formed by these three helices) [Lebars 2007]
Activators (+) in Streptococcus pneumoniae: methylation of the adjacent uridine at position 747 by RlmCD enhances guanine748 methylation by the enzyme [Shoji 2015]
Function in Streptococcus pneumoniae: malfunction (the inactivation of the enzyme confers telithromycin resistance) [Takaya 2013]; physiological function (methylation of 23S rRNA nucleotide G748 by RlmAII methyltransferase renders Streptococcus pneumoniae telithromycin susceptible) [Takaya 2013]; metabolism (the enzyme enhances binding of telithromycin to A752 in ribosomes) [Shoji 2015]
Expression in Streptococcus pneumoniae: RlmCD disruption does not influence the level of the enzyme [Shoji 2015]
Variants in Streptococcus pneumoniae: A135T (inactive) [Takaya 2013]; C23R (inactive) [Takaya 2013]; C36R (inactive) [Takaya 2013]; L113P (inactive) [Takaya 2013]; L164P (inactive) [Takaya 2013]; L165P (inactive) [Takaya 2013]; L247P (inactive) [Takaya 2013]; R200C (inactive) [Takaya 2013]; Y212C (inactive) [Takaya 2013]
Subunits in Streptococcus pneumoniae: x * 31500, calculated from amino acid sequence [Takaya 2013]; x * 32000, SDS-PAGE [Shoji 2015]
Molecular weight in Streptococcus pneumoniae: 31500 Da (x * 31500, calculated from amino acid sequence) [Takaya 2013]; 32000 Da (x * 32000, SDS-PAGE) [Shoji 2015]
pH optimum in Streptococcus pneumoniae: 7.5 (assay at) [Liu 2002]
Temperature optimum in Streptococcus pneumoniae: 37 °C (assay at) [Liu 2002]
Cloning in Streptococcus pneumoniae: expression in Escherichia coli [Lebars 2003]; expressed in Escherichia coli BL21(DE3) cells [Shoji 2015]
Purification in Streptococcus pneumoniae: glutathione Sepharose column chromatography and Superdex 75 gel filtration [Shoji 2015]; glutathione Sepharose column chromatography and Superdex75 gel filtration [Shoji 2015]
Names used in Streptococcus pneumoniae: RlmAII [Liu 2002, Lebars 2003, Takaya 2013, Shoji 2015]; rRNA large subunit methyltransferase II [Liu 2002]; methyltransferase RlmAII [Lebars 2003]; TlrB [Lebars 2003, Takaya 2013]; RlmA II [Douthwaite 2008]; RlmA(II) [Douthwaite 2008, Lebars 2007]; tylosin resistance methyltransferase RlmA(II) [Lebars 2007]

Protein in Streptomyces fradiae: rlmAII (Q9S1M6) (comparative analysis of the RlmAI/RlmAII methyltransferase sequences. Gram-negative sequences align with RlmAI and the Gram-positives sequences with RlmAII) [Liu 2002]; rlmAII (Q9S1M6) [Douthwaite 2004, Liu 2000]
Natural substrates and products in Streptomyces fradiae: S-adenosyl-L-methionine + guanine748 in 23S rRNA -> S-adenosyl-L-homocysteine + N1-methylguanine748 in 23S rRNA (Gram-positive 23S rRNAs are methylated at G748. 23S rRNA of Gram-negatives is methylated at G745. The position of an RNA methylation defines a sharp division between the Gram-negative and Gram-positive bacteria. Specificity of methylation is determined solely by the methyltransferase enzyme and is independent of the origin of the rRNA substrate) [Liu 2002]; S-adenosyl-L-methionine + guanine748 in 23S rRNA -> S-adenosyl-L-homocysteine + N1-methylguanine748 in 23S rRNA (the methyltransferase RlmAII (TlrB) confers resistance to the macrolide antibiotic tylosin in the drug-producing strain Streptomyces fradiae. The resistance conferred by RlmAII is highly specific for tylosin, and no resistance is conferred to other macrolide drugs, or to lincosamide and streptogramin B drugs that bind to the same region on the bacterial ribosome) [Douthwaite 2004]; S-adenosyl-L-methionine + guanine748 in 23S rRNA -> S-adenosyl-L-homocysteine + N1-methyluanine748 in 23S rRNA (in vivo TlrB modifies nucleotide G748 within helix 35 of 23S rRNA) [Liu 2000]
Substrates and products in Streptomyces fradiae: S-adenosyl-L-methionine + guanine748 in 23S rRNA -> S-adenosyl-L-homocysteine + N1-methylguanine748 in 23S rRNA (the methylation site of RlmAII is identified by liquid chromatography/electrospray ionization mass spectrometry as the N-1 position of 23S rRNA nucleotide G748) [Douthwaite 2004]; S-adenosyl-L-methionine + guanine748 in 23S rRNA -> S-adenosyl-L-homocysteine + N1-methylguanine748 in 23S rRNA (purified recombinant TlrB modifies G748 in 23S rRNA as well as in a 74 nucleotide RNA containing helix 35 and surrounding structures) [Liu 2000]
pH optimum in Streptomyces fradiae: 7.5 (assay at) [Liu 2002]
Temperature optimum in Streptomyces fradiae: 37 °C (assay at) [Liu 2002]
Cloning in Streptomyces fradiae: introduction of tlrB into Streptomyces lividans confers tylosin resistance [Liu 2000]
Names used in Streptomyces fradiae: RlmAII [Liu 2002, Douthwaite 2004]; rRNA large subunit methyltransferase II [Liu 2002]; RlmA(II) [Douthwaite 2004]; TlrB [Douthwaite 2004, Liu 2000]; tylosin-resistance methyltransferase RlmA(II) [Douthwaite 2004]

Protein in Bacillus subtilis / Micromonospora griseorubida: comparative analysis of the RlmAI/RlmAII methyltransferase sequences. Gram-negative sequences align with RlmAI and the Gram-positives sequences with RlmAII [Liu 2002]
Natural substrates and products in Bacillus subtilis / Micromonospora griseorubida: S-adenosyl-L-methionine + guanine748 in 23S rRNA -> S-adenosyl-L-homocysteine + N1-methylguanine748 in 23S rRNA (Gram-positive 23S rRNAs are methylated at G748. 23S rRNA of Gram-negatives is methylated at G745. The position of an RNA methylation defines a sharp division between the Gram-negative and Gram-positive bacteria. Specificity of methylation is determined solely by the methyltransferase enzyme and is independent of the origin of the rRNA substrate) [Liu 2002]
pH optimum in Bacillus subtilis / Micromonospora griseorubida: 7.5 (assay at) [Liu 2002]
Temperature optimum in Bacillus subtilis / Micromonospora griseorubida: 37 °C (assay at) [Liu 2002]
Names used in Bacillus subtilis / Micromonospora griseorubida: RlmAII [Liu 2002]; rRNA large subunit methyltransferase II [Liu 2002]

Protein in Enterococcus faecalis: comparative analysis of the RlmAI/RlmAII methyltransferase sequences. Gram-negative sequences align with RlmAI and the Gram-positives sequences with RlmAII [Liu 2002]
Natural substrates and products in Enterococcus faecalis: S-adenosyl-L-methionine + guanine748 in 23S rRNA -> S-adenosyl-L-homocysteine + N1-methylguanine748 in 23S rRNA (Gram-negative 23 S rRNAs are methylated at G745. 23S rRNA of Gram-positives is methylated at G748. The position of an RNA methylation defines a sharp division between the Gram-negative and Gram-positive bacteria. Specificity of methylation is determined solely by the methyltransferase enzyme and is independent of the origin of the rRNA substrate. Enterococcus faecalis shows intrinsic 23S rRNA methylation at G748. No methylation is determined with the recombinant protein in vivo or in vitro) [Liu 2002]
pH optimum in Enterococcus faecalis: 7.5 (assay at) [Liu 2002]
Temperature optimum in Enterococcus faecalis: 37 °C (assay at) [Liu 2002]
Names used in Enterococcus faecalis: RlmAII [Liu 2002]; rRNA large subunit methyltransferase II [Liu 2002]

Protein in Lactiplantibacillus plantarum: comparative analysis of the RlmAI/RlmAII methyltransferase sequences. Gram-negative sequences align with RlmAI and the Gram-positives sequences with RlmAII [Liu 2002]
Natural substrates and products in Lactiplantibacillus plantarum: S-adenosyl-L-methionine + guanine748 in 23S rRNA -> S-adenosyl-L-homocysteine + N1-methylguanine748 in 23S rRNA (Gram-negative 23 S rRNAs are methylated at G745. 23S rRNA of Gram-positives is methylated at G748. The position of an RNA methylation defines a sharp division between the Gram-negative and Gram-positive bacteria. Specificity of methylation is determined solely by the methyltransferase enzyme and is independent of the origin of the rRNA substrate. Lactobacillus plantarum shows intrinsic 23S rRNA methylation at G748. No methylation is determined with the recombinant protein in vivo or in vitro) [Liu 2002]
pH optimum in Lactiplantibacillus plantarum: 7.5 (assay at) [Liu 2002]
Temperature optimum in Lactiplantibacillus plantarum: 37 °C (assay at) [Liu 2002]
Names used in Lactiplantibacillus plantarum: RlmAII [Liu 2002]; rRNA large subunit methyltransferase II [Liu 2002]

Protein in Lactococcus lactis: comparative analysis of the RlmAI/RlmAII methyltransferase sequences. Gram-negative sequences align with RlmAI and the Gram-positives sequences with RlmAII [Liu 2002]
Natural substrates and products in Lactococcus lactis: S-adenosyl-L-methionine + guanine748 in 23S rRNA -> S-adenosyl-L-homocysteine + N1-methylguanine748 in 23S rRNA (Gram-negative 23 S rRNAs are methylated at G745. 23S rRNA of Gram-positives is methylated at G748. The position of an RNA methylation defines a sharp division between the Gram-negative and Gram-positive bacteria. Specificity of methylation is determined solely by the methyltransferase enzyme and is independent of the origin of the rRNA substrate. Lactococcus lactis shows intrinsic 23S rRNA methylation at G748. No methylation is determined with the recombinant protein in vivo or in vitro) [Liu 2002]
pH optimum in Lactococcus lactis: 7.5 (assay at) [Liu 2002]
Temperature optimum in Lactococcus lactis: 37 °C (assay at) [Liu 2002]
Names used in Lactococcus lactis: RlmAII [Liu 2002]; rRNA large subunit methyltransferase II [Liu 2002]

Protein in Priestia megaterium: comparative analysis of the RlmAI/RlmAII methyltransferase sequences. Gram-negative sequences align with RlmAI and the Gram-positives sequences with RlmAII [Liu 2002]
Natural substrates and products in Priestia megaterium: S-adenosyl-L-methionine + guanine748 in 23S rRNA -> S-adenosyl-L-homocysteine + N1-methylguanine748 in 23S rRNA (Gram-negative 23 S rRNAs are methylated at G745. 23S rRNA of Gram-positives is methylated at G748. The position of an RNA methylation defines a sharp division between the Gram-negative and Gram-positive bacteria. Specificity of methylation is determined solely by the methyltransferase enzyme and is independent of the origin of the rRNA substrate. Bacillus megaterium shows intrinsic 23S rRNA methylation at G748. No methylation is determined with the recombinant protein in vivo or in vitro) [Liu 2002]
pH optimum in Priestia megaterium: 7.5 (assay at) [Liu 2002]
Temperature optimum in Priestia megaterium: 37 °C (assay at) [Liu 2002]
Names used in Priestia megaterium: RlmAII [Liu 2002]; rRNA large subunit methyltransferase II [Liu 2002]

Protein in Rhodococcus corynebacterioides: comparative analysis of the RlmAI/RlmAII methyltransferase sequences. Gram-negative sequences align with RlmAI and the Gram-positives sequences with RlmAII [Liu 2002]
Natural substrates and products in Rhodococcus corynebacterioides: S-adenosyl-L-methionine + guanine748 in 23S rRNA -> S-adenosyl-L-homocysteine + N1-methylguanine748 in 23S rRNA (Gram-negative 23 S rRNAs are methylated at G745. 23S rRNA of Gram-positives is methylated at G748. The position of an RNA methylation defines a sharp division between the Gram-negative and Gram-positive bacteria. Specificity of methylation is determined solely by the methyltransferase enzyme and is independent of the origin of the rRNA substrate. Nocardia corynebacteroides shows intrinsic 23S rRNA methylation at G748. No methylation is determined with the recombinant protein in vivo or in vitro) [Liu 2002]
pH optimum in Rhodococcus corynebacterioides: 7.5 (assay at) [Liu 2002]
Temperature optimum in Rhodococcus corynebacterioides: 37 °C (assay at) [Liu 2002]
Names used in Rhodococcus corynebacterioides: RlmAII [Liu 2002]; rRNA large subunit methyltransferase II [Liu 2002]

Protein in Streptococcus thermophilus: comparative analysis of the RlmAI/RlmAII methyltransferase sequences. Gram-negative sequences align with RlmAI and the Gram-positives sequences with RlmAII [Liu 2002]
Natural substrates and products in Streptococcus thermophilus: S-adenosyl-L-methionine + guanine748 in 23S rRNA -> S-adenosyl-L-homocysteine + N1-methylguanine748 in 23S rRNA (Gram-negative 23 S rRNAs are methylated at G745. 23S rRNA of Gram-positives is methylated at G748. The position of an RNA methylation defines a sharp division between the Gram-negative and Gram-positive bacteria. Specificity of methylation is determined solely by the methyltransferase enzyme and is independent of the origin of the rRNA substrate. Streptococcus thermophilus shows intrinsic 23S rRNA methylation at G748. No methylation is determined with the recombinant protein in vivo or in vitro) [Liu 2002]
pH optimum in Streptococcus thermophilus: 7.5 (assay at) [Liu 2002]
Temperature optimum in Streptococcus thermophilus: 37 °C (assay at) [Liu 2002]
Names used in Streptococcus thermophilus: RlmAII [Liu 2002]; rRNA large subunit methyltransferase II [Liu 2002]

Protein in Corynebacterium glutamicum: comparative analysis of the RlmAI/RlmAII methyltransferase sequences. Gram-negative sequences align with RlmAI and the Gram-positives sequences with RlmAII [Liu 2002]
Natural substrates and products in Corynebacterium glutamicum: S-adenosyl-L-methionine + guanine748 in 23S rRNA -> S-adenosyl-L-homocysteine + N1-methylguanine748 in 23S rRNA (Gram-positive 23S rRNAs are methylated at G748. 23S rRNA of Gram-negatives is methylated at G745. The position of an RNA methylation defines a sharp division between the Gram-negative and Gram-positive bacteria. Specificity of methylation is determined solely by the methyltransferase enzyme and is independent of the origin of the rRNA substrate) [Liu 2002]
pH optimum in Corynebacterium glutamicum: 7.5 (assay at) [Liu 2002]
Temperature optimum in Corynebacterium glutamicum: 37 °C (assay at) [Liu 2002]

Protein in Streptococcus pneumoniae S1: studied in [Takaya 2013, Shoji 2015]
Natural substrates and products in Streptococcus pneumoniae S1: S-adenosyl-L-methionine + guanine748 in 23S rRNA -> S-adenosyl-L-homocysteine + N1-methylguanine748 in 23S rRNA [Takaya 2013, Shoji 2015]

References:
[Liu 2002] Liu, M.; Douthwaite, S. Methylation at nucleotide G745 or G748 in 23S rRNA distinguishes gram-negative from gram-positive bacteria (2002), Mol. Microbiol., 44, 195-204.
[Lebars 2003] Lebars, I.; Yoshizawa, S.; Stenholm, A.R.; Guittet, E.; Douthwaite, S.; Fourmy, D. Structure of 23S rRNA hairpin 35 and its interaction with the tylosin-resistance methyltransferase RlmAII (2003), EMBO J., 22, 183-192.
[Douthwaite 2004] Douthwaite, S.; Crain, P.F.; Liu, M.; Poehlsgaard, J. The tylosin-resistance methyltransferase RlmAII (TlrB) modifies the N-1 position of 23S rRNA nucleotide G748 (2004), J. Mol. Biol., 337, 1073-1077.
[Douthwaite 2008] Douthwaite, S.; Jakobsen, L.; Yoshizawa, S.; Fourmy, D. Interaction of the tylosin-resistance methyltransferase RlmA II at its rRNA target differs from the orthologue RlmA I (2008), J. Mol. Biol., 378, 969-975.
[Lebars 2007] Lebars, I.; Husson, C.; Yoshizawa, S.; Douthwaite, S.; Fourmy, D. Recognition elements in rRNA for the tylosin resistance methyltransferase RlmA(II) (2007), J. Mol. Biol., 372, 525-534.
[Liu 2000] Liu, M.; Kirpekar, F.; van Wezel, G.P.; Douthwaite, S. The tylosin resistance gene tlrB of Streptomyces fradiae encodes a methyltransferase that targets G748 in 23S rRNA (2000), Mol. Microbiol., 37, 811-820.
[Takaya 2013] Takaya, A.; Sato, Y.; Shoji, T.; Yamamoto, T. Methylation of 23S rRNA nucleotide G748 by RlmAII methyltransferase renders Streptococcus pneumoniae telithromycin susceptible (2013), Antimicrob. Agents Chemother., 57, 3789-3796.
[Shoji 2015] Shoji, T.; Takaya, A.; Sato, Y.; Kimura, S.; Suzuki, T.; Yamamoto, T. RlmCD-mediated U747 methylation promotes efficient G748 methylation by methyltransferase RlmAII in 23S rRNA in Streptococcus pneumoniae; interplay between two rRNA methylations responsible for telithromycin susceptibility (2015), Nucleic Acids Res., 43, 8964-8972.